Organism: Xylella fastidiosa (strain Temecula1 / ATCC 700964)

Member: Elongation factor P, gene efp (PD_1490), UniProt P64045
  Location: Cytoplasm
  Function: Involved in peptide bond synthesis. Alleviates ribosome stalling that occurs when 3 or more consecutive Pro residues or the sequence PPG is present in a protein, possibly by augmenting the peptidyl transferase activity of the ribosome. Modification of Lys-34 is required for alleviation.
  Evidence for the pathway: by sequence model
Member: Elongation factor protein EfpL, gene efpL (PD_1253), UniProt Q87C43
  Location: Cytoplasm
  Function: Involved in peptide bond synthesis. Alleviates ribosome stalling at di-proline-containing sequences; in rare cases stalled nascent peptides lacking di-Pro can also be rescued.
  Evidence for the pathway: by sequence model

Pathway: polypeptide chain elongation (protein biosynthesis) in Xylella fastidiosa (strain Temecula1 / ATCC 700964).
